Organism: Clostridium perfringens ATCC 13124
Source: RegPrecise 3
Regulator type: RNA regulatory element
Size: 1 genes in 1 operons
Method: comparative genomics reconstruction; positions are relative to the first gene's start codon

Regulated operons:
Operon glyS
  Element: AATATGTACTATGAT... at -339 (score 91.2)
  glyS (CPF_2779): Glycyl-tRNA synthetase (EC 6.1.1.14)

Regulon: T-box(Gly) regulon
Biological process: Amino acid metabolism
Effector: Gly-tRNA
Regulator family: RF00230
Regulog: T-box(Gly) - Clostridiaceae
